Relations of Homo sapiens DUSP13A in HumanCyc, through Pathway Commons
Pathway Commons derived these pairs by rule from the database's reactions. Any PMIDs belong to those reactions, and may not test the pair.

DUSP13A catalyses a step that precedes the step catalysed by GALNT1 [PMID 7592619, 8690719]; GALNT10; GALNT11; GALNT12; GALNT13; GALNT14; GALNT15; GALNT16; GALNT17; GALNT18; GALNT2; GALNT3; GALNT4; GALNT5; GALNT6; GALNT7; GALNT8; GALNT9; GALNTL6; OGT [PMID 2137449]; SELENOO [PMID 30270044]; TPST1 [PMID 9501187]; TPST2.